Pathway figure: Comparing Transcriptomes Reveals Key Metabolic Mechanisms in Superior Growth Performance Nile Tilapia (Oreochromis niloticus)
Paper: Comparing Transcriptomes Reveals Key Metabolic Mechanisms in Superior Growth Performance Nile Tilapia (Oreochromis niloticus). Binglin Chen, et al. Front Genet. 2022;13:879570. PMC9322659, F6

Caption: Key factors of the “tricarboxylic acid cycle (TCA cycle) signaling pathway” in superior growth performance Nile tilapia. Red boxes denote upregulated genes. Genes encoding key enzymes (phd, idh, and mdh) in pathways involved in energy metabolism (NADH-ATP) were upregulated.
